Reaction: Blue pigment (MNXM1372590) + NAD(P)H (MNXM162231) = NAD(P) (MNXM137) + 3,3'-bipyridine-2,2',5,5',6,6'-hexol (MNXM97073)
Not balanced or not checked.
Compounds:
- Blue pigment (MNXM1372590; seedM:cpd14873), C10H6N2O6, charge 0, SMILES O=C1C/C(=C2/CC(=O)C(=O)NC2=O)C(=O)NC1=O
- NAD(P)H (MNXM162231; metacycM:NADH-P-OR-NOP), C21H26N7O14P2*, charge -2, SMILES [*]O[C@@H]1[C@H](O)[C@@H](COP(=O)([O-])OP(=O)([O-])OC[C@H]2O[C@@H](N3C=CCC(C(N)=O)=C3)[C@H](O)[C@@H]2O)O[C@H]1N1C=NC2=C1N=CN=C2N
- NAD(P) (MNXM137; metacycM:NAD-P-OR-NOP), C21H25N7O14P2*, charge -1, SMILES [*]O[C@@H]1[C@H](O)[C@@H](COP(=O)([O-])OP(=O)([O-])OC[C@H]2O[C@@H]([N+]3=CC=CC(C(N)=O)=C3)[C@H](O)[C@@H]2O)O[C@H]1N1C=NC2=C(N)N=CN=C21
- 3,3'-bipyridine-2,2',5,5',6,6'-hexol (MNXM97073; chebi:64999), C10H8N2O6, charge 0, SMILES OC1=NC(O)=C(O)C=C1C1=CC(O)=C(O)N=C1O

The same reaction in each source database:
- ModelSEED: 3,3'-bipyridine-2,2',5,5',6,6'-hexol + NAD-P-OR-NOP = 3 H+ + Blue pigment + NADH-P-OR-NOP

Names: nicotine blue oxidoreductase
EC numbers: 1.1.1.328 (nicotine blue oxidoreductase)
Source identifiers: ModelSEED rxn46574
MetaNetX MNXR196706
